Water Pollutants, Chemical
Pimephales promelas, Comparative Toxicogenomics Database, MeSH D014874

Water Pollutants, Chemical results in increased expression of mRNA:
- ABCC2, ABCD3A, ACY3.2, AIFM2, AIFM3, APOA4, CANT1B, CDIPT, COA6, CXL10, CYB5A, CYP1A, CYP2AD2, CYP2K21, CYP2K6, DNAJB11, DPP4, DRAM2B, EEPD1, EGR1, ELOVL2, EPB41L5, EPHX2, EZRB, F11R, FCER1G, FDX1, GLRX5, GNAI2A, GNB2, GPX3, GSR, GSS, H6PD, HADHAA, HIF3A, IGFBP1A, IMMT, ITGB2, LECT2, LGALS3BP.3, MAO, MGST3, MTX2, MYCBP, NAALAD2, NFE2L2A, PDCD4A, PDIA3, PDIA6, PER3, PGD, PLPBP, PNPLA2, PRELID3B, PTGR1, SELENOS, SERF2, SERP1, SLC30A5, SULT1ST3, SURF4L, TKTB, TRAM1, TRAPPC4, TRAPPC5, TXN, TXNRD1, YIPF3 (PMID 23246600)
- HSP70, MT2 (PMID 23294298)

Water Pollutants, Chemical results in decreased expression of mRNA:
- ACAD11, ACTN3A, AMY2A, APOBB.1, ARRDC3A, ATP1A1B, BNIP4, C3, C4B, C8B, CBX3A, DIO2, EEF2L2, EIF4A1B, F9A, FAM102BB, FAM78AB, FGFR2, FGFR4, FN1B, FOXO3A, GFRA3, GNMT, HAX1, IQGAP2, JARID2A, KDM6BB, KLF9, L1CAMA, LANCL1, LDLR, LONP2, MAT1A, MDH, NPR2, NR1D4A, PALM3, PER1B, PGGHG, PHF23A, PPP1R37, SCRN2, SELENOP, SLC16A10, SLC16A6B, SLCO1C1, SMOC1, ST8SIA6, TCEA3, TOB1B, UGT5F1, XRN2, YTHDC1, ZBTB16B (PMID 23246600)
- ESR1 (PMID 19880200)

Water Pollutants, Chemical results in decreased expression of:
- ESR1 (PMID 19604031)

Water Pollutants, Chemical results in increased activity of protein:
- ESR1 (PMID 29277902)

Interactions in context:
- [Water Pollutants, Chemical co-treated with Ozone] results in increased expression of ABHD4 mRNA (PMID 23246600)
- [Water Pollutants, Chemical co-treated with Ozone] results in decreased expression of ACAD11 mRNA (PMID 23246600)
- [Water Pollutants, Chemical co-treated with Ozone] results in increased expression of ACP5B mRNA (PMID 23246600)
- [Water Pollutants, Chemical co-treated with Ozone] results in decreased expression of ACTB1 mRNA (PMID 23246600)
- [Water Pollutants, Chemical co-treated with Ozone] results in decreased expression of AL3A2 mRNA (PMID 23246600)
- [Water Pollutants, Chemical co-treated with Ozone] results in decreased expression of APOBB.1 mRNA (PMID 23246600)
- [Water Pollutants, Chemical co-treated with Ozone] results in decreased expression of ARRDC3A mRNA (PMID 23246600)
- [Water Pollutants, Chemical co-treated with Ozone] results in increased expression of ARSB mRNA (PMID 23246600)
- [Water Pollutants, Chemical co-treated with Ozone] results in increased expression of ATF4B mRNA (PMID 23246600)
- [Water Pollutants, Chemical co-treated with Ozone] results in decreased expression of ATP1A1B mRNA (PMID 23246600)
- [Water Pollutants, Chemical co-treated with Ozone] results in increased expression of CALR3B mRNA (PMID 23246600)
- [Water Pollutants, Chemical co-treated with Ozone] results in decreased expression of CDC42EP4A mRNA (PMID 23246600)
- [Water Pollutants, Chemical co-treated with Ozone] results in increased expression of CDH1 mRNA (PMID 23246600)
- [Water Pollutants, Chemical co-treated with Ozone] results in increased expression of CEBPD mRNA (PMID 23246600)
- [Water Pollutants, Chemical co-treated with Ozone] results in increased expression of CLPXB mRNA (PMID 23246600)
- [Water Pollutants, Chemical co-treated with Ozone] results in decreased expression of CMTM6 mRNA (PMID 23246600)
- [Water Pollutants, Chemical co-treated with Ozone] results in increased expression of COPE mRNA (PMID 23246600)
- [Water Pollutants, Chemical co-treated with Ozone] results in decreased expression of CPDA mRNA (PMID 23246600)
- [Water Pollutants, Chemical co-treated with Ozone] results in decreased expression of CPN1 mRNA (PMID 23246600)
- [Water Pollutants, Chemical co-treated with Ozone] results in increased expression of CTSZ mRNA (PMID 23246600)
- [Water Pollutants, Chemical co-treated with Ozone] results in decreased expression of DLC mRNA (PMID 23246600)
- [Water Pollutants, Chemical co-treated with Ozone] results in decreased expression of DPEP3 mRNA (PMID 23246600)
- [Water Pollutants, Chemical co-treated with Ozone] results in increased expression of DYNLL1 mRNA (PMID 23246600)
- [Water Pollutants, Chemical co-treated with Ozone] results in increased expression of EBP mRNA (PMID 23246600)
- [Water Pollutants, Chemical co-treated with Ozone] results in increased expression of EDF1 mRNA (PMID 23246600)
- [Water Pollutants, Chemical co-treated with Ozone] results in increased expression of EEF2 mRNA (PMID 23246600)
- [Water Pollutants, Chemical co-treated with Ozone] results in decreased expression of EEF2L2 mRNA (PMID 23246600)
- [Water Pollutants, Chemical co-treated with Ozone] results in decreased expression of ENOSF1 mRNA (PMID 23246600)
- [Water Pollutants, Chemical co-treated with Ozone] results in increased expression of ENPP6 mRNA (PMID 23246600)
- [Water Pollutants, Chemical co-treated with Ozone] results in decreased expression of FAM102BB mRNA (PMID 23246600)
- [Water Pollutants, Chemical co-treated with Ozone] results in decreased expression of FAM78AB mRNA (PMID 23246600)
- [Water Pollutants, Chemical co-treated with Ozone] results in decreased expression of FBLN7 mRNA (PMID 23246600)
- [Water Pollutants, Chemical co-treated with Ozone] results in decreased expression of FUBP3 mRNA (PMID 23246600)
- [Water Pollutants, Chemical co-treated with Ozone] results in increased expression of GAPDHS mRNA (PMID 23246600)
- [Water Pollutants, Chemical co-treated with Ozone] results in decreased expression of GCSHB mRNA (PMID 23246600)
- [Water Pollutants, Chemical co-treated with Ozone] results in decreased expression of GK5 mRNA (PMID 23246600)
- [Water Pollutants, Chemical co-treated with Ozone] results in decreased expression of GOLGA7 mRNA (PMID 23246600)
- [Water Pollutants, Chemical co-treated with Ozone] results in decreased expression of GPD1B mRNA (PMID 23246600)
- [Water Pollutants, Chemical co-treated with Ozone] results in decreased expression of GPR137C mRNA (PMID 23246600)
- [Water Pollutants, Chemical co-treated with Ozone] results in decreased expression of HLFA mRNA (PMID 23246600)
- [Water Pollutants, Chemical co-treated with Ozone] results in increased expression of IDI1 mRNA (PMID 23246600)
- [Water Pollutants, Chemical co-treated with Ozone] results in decreased expression of IGFBP2B mRNA (PMID 23246600)
- [Water Pollutants, Chemical co-treated with Ozone] results in decreased expression of IQGAP2 mRNA (PMID 23246600)
- [Water Pollutants, Chemical co-treated with Ozone] results in increased expression of IRF6 mRNA (PMID 23246600)
- [Water Pollutants, Chemical co-treated with Ozone] results in decreased expression of JARID2A mRNA (PMID 23246600)
- [Water Pollutants, Chemical co-treated with Ozone] results in decreased expression of L1CAMA mRNA (PMID 23246600)
- [Water Pollutants, Chemical co-treated with Ozone] results in decreased expression of LANCL1 mRNA (PMID 23246600)
- [Water Pollutants, Chemical co-treated with Ozone] results in increased expression of METRNL mRNA (PMID 23246600)
- [Water Pollutants, Chemical co-treated with Ozone] results in increased expression of NCSTN mRNA (PMID 23246600)
- [Water Pollutants, Chemical co-treated with Ozone] results in decreased expression of NDRG1A mRNA (PMID 23246600)
- [Water Pollutants, Chemical co-treated with Ozone] results in increased expression of NDUFB2 mRNA (PMID 23246600)
- [Water Pollutants, Chemical co-treated with Ozone] results in increased expression of NOCTA mRNA (PMID 23246600)
- [Water Pollutants, Chemical co-treated with Ozone] results in decreased expression of NR1D4A mRNA (PMID 23246600)
- [Water Pollutants, Chemical co-treated with Ozone] results in increased expression of NUBP2 mRNA (PMID 23246600)
- [Water Pollutants, Chemical co-treated with Ozone] results in decreased expression of OAT mRNA (PMID 23246600)
- [Water Pollutants, Chemical co-treated with Ozone] results in decreased expression of PALM3 mRNA (PMID 23246600)
- [Water Pollutants, Chemical co-treated with Ozone] results in increased expression of PGD mRNA (PMID 23246600)
- [Water Pollutants, Chemical co-treated with Ozone] results in increased expression of PIGF mRNA (PMID 23246600)
- [Water Pollutants, Chemical co-treated with Ozone] results in decreased expression of PPARGC1A mRNA (PMID 23246600)
- [Water Pollutants, Chemical co-treated with Ozone] results in decreased expression of PPP1R3CB mRNA (PMID 23246600)
- [Water Pollutants, Chemical co-treated with Ozone] results in increased expression of PPP2CB mRNA (PMID 23246600)
- [Water Pollutants, Chemical co-treated with Ozone] results in increased expression of RHOAB mRNA (PMID 23246600)
- [Water Pollutants, Chemical co-treated with Ozone] results in increased expression of SELENOT1A mRNA (PMID 23246600)
- [Water Pollutants, Chemical co-treated with Ozone] results in decreased expression of SF3A1 mRNA (PMID 23246600)
- [Water Pollutants, Chemical co-treated with Ozone] results in increased expression of SIK2B mRNA (PMID 23246600)
- [Water Pollutants, Chemical co-treated with Ozone] results in increased expression of SLC16A8 mRNA (PMID 23246600)
- [Water Pollutants, Chemical co-treated with Ozone] results in decreased expression of SLC25A32A mRNA (PMID 23246600)
- [Water Pollutants, Chemical co-treated with Ozone] results in decreased expression of SLC35D1B mRNA (PMID 23246600)
- [Water Pollutants, Chemical co-treated with Ozone] results in decreased expression of SLC37A4A mRNA (PMID 23246600)
- [Water Pollutants, Chemical co-treated with Ozone] results in increased expression of SLC39A7 mRNA (PMID 23246600)
- [Water Pollutants, Chemical co-treated with Ozone] results in decreased expression of SLCO1C1 mRNA (PMID 23246600)
- [Water Pollutants, Chemical co-treated with Ozone] results in decreased expression of SLMAPA mRNA (PMID 23246600)
- [Water Pollutants, Chemical co-treated with Ozone] results in decreased expression of SNX7 mRNA (PMID 23246600)
- [Water Pollutants, Chemical co-treated with Ozone] results in increased expression of SRP72 mRNA (PMID 23246600)
- [Water Pollutants, Chemical co-treated with Ozone] results in increased expression of SSR1 mRNA (PMID 23246600)
- [Water Pollutants, Chemical co-treated with Ozone] results in decreased expression of STK11IP mRNA (PMID 23246600)
- [Water Pollutants, Chemical co-treated with Ozone] results in increased expression of TCN2 mRNA (PMID 23246600)
- [Water Pollutants, Chemical co-treated with Ozone] results in increased expression of TIMM8B mRNA (PMID 23246600)
- [Water Pollutants, Chemical co-treated with Ozone] results in decreased expression of TMEM176L.1 mRNA (PMID 23246600)
- [Water Pollutants, Chemical co-treated with Ozone] results in increased expression of TNIP1 mRNA (PMID 23246600)
- [Water Pollutants, Chemical co-treated with Ozone] results in increased expression of TUBB4B mRNA (PMID 23246600)
- [Water Pollutants, Chemical co-treated with Ozone] results in decreased expression of UBAP2L mRNA (PMID 23246600)
- [Water Pollutants, Chemical co-treated with Ozone] results in decreased expression of UGT1B5 mRNA (PMID 23246600)
- [Water Pollutants, Chemical co-treated with Ozone] results in increased expression of XBP1 mRNA (PMID 23246600)
- [Water Pollutants, Chemical co-treated with Ozone] results in decreased expression of ZFP36L1A mRNA (PMID 23246600)
